Curated chemical-gene interactions, Comparative Toxicogenomics Database
Organism: Gallus gallus

The compound binds to protein:
- TTR (PMID 12581883)

Interactions in context:
- the compound inhibits the reaction [Triiodothyronine metabolite binds to TTR protein] (PMID 12581883)

Compound: ioxynil (MeSH C008161)
